BorI, Cytochrome P450 (MITE MITE0000188; uniprot Q70HZ6, genpept CAE45673.1)

Organism: Streptomyces parvulus
Cluster: borrelidin (MIBiG BGC0000031)
Cofactors: Heme, Fe
Auxiliary enzymes: BorK (Dehydrogenase, improves conversion rate of BorI)

Reaction 1: oxidation. Oxidation of 12-C hydroxyl group of pre-borrelidin to a carbonyl
  CC1=CC=CC[C@H](C2CCC[C@@H]2C(=O)O)OC(=O)C[C@H](O)[C@@H](C)C[C@@H](C)C[C@@H](C)C[C@H](C)[C@H]1O => C[C@@H]1C[C@H](C)C[C@H](C)[C@@H](O)CC(=O)O[C@@H](C2CCC[C@@H]2C(=O)O)CC=CC=C(CO)[C@H](O)[C@@H](C)C1 [intermediate]
  reaction SMARTS: [#6:1]1(/[#6@@:9]2-[#8:33]-[#6:31](=[#8:32])-[#6:30]-[#6@:28](/[#8:29])-[#6@@:26](\[#6:27])-[#6:25]-[#6@@:23](\[#6:24])-[#6:22]-[#6@@:20](\[#6:21])-[#6:19]-[#6@:17](/[#6:18])-[#6@@:15](/[#8:16])-[#6:13](-[#6:14])=[#6:12]-[#6:34]=[#6:11]-[#6:10]-2)-[#6@@:5](\[#6:6](=[#8:8])-[#8:7])-[#6:4]-[#6:3]-[#6:2]-1>>[#6:1]1(/[#6@@:9]2-[#8:33]-[#6:31](=[#8:32])-[#6:30]-[#6@:28](/[#8:29])-[#6@@:26](\[#6:27])-[#6:25]-[#6@@:23](\[#6:24])-[#6:22]-[#6@@:20](\[#6:21])-[#6:19]-[#6@:17](/[#6:18])-[#6@@:15](/[#8:16])-[#6:13](-[#6:14]-[#8])=[#6:12]-[#6:34]=[#6:11]-[#6:10]-2)-[#6@@:5](\[#6:6](=[#8:8])-[#8:7])-[#6:4]-[#6:3]-[#6:2]-1
  evidence: Heterologous expression, Knock-out studies, Site-directed mutagenesis; doi:10.1111/j.1365-2958.2004.04090.x
Reaction 2: hydroxylation. Hydroxylation of 12-C of pre-borrelidin
  C[C@@H]1C[C@H](C)C[C@H](C)[C@@H](O)CC(=O)O[C@@H](C2CCC[C@@H]2C(=O)O)CC=CC=C(CO)[C@H](O)[C@@H](C)C1 => C[C@@H]1C[C@H](C)C[C@H](C)[C@@H](O)CC(=O)O[C@@H](C2CCC[C@@H]2C(=O)O)CC=CC=C(C=O)[C@H](O)[C@@H](C)C1 [intermediate]
  reaction SMARTS: [#6:1]1(/[#6@@:9]2-[#8:33]-[#6:31](=[#8:32])-[#6:30]-[#6@:28](/[#8:29])-[#6@@:26](\[#6:27])-[#6:25]-[#6@@:23](\[#6:24])-[#6:22]-[#6@@:20](\[#6:21])-[#6:19]-[#6@:17](/[#6:18])-[#6@@:15](/[#8:16])-[#6:13](-[#6:14]-[#8])=[#6:12]-[#6:34]=[#6:11]-[#6:10]-2)-[#6@@:5](\[#6:6](=[#8:8])-[#8:7])-[#6:4]-[#6:3]-[#6:2]-1>>[#6:1]1(/[#6@@:9]2-[#8:33]-[#6:31](=[#8:32])-[#6:30]-[#6@:28](/[#8:29])-[#6@@:26](\[#6:27])-[#6:25]-[#6@@:23](\[#6:24])-[#6:22]-[#6@@:20](\[#6:21])-[#6:19]-[#6@:17](/[#6:18])-[#6@@:15](/[#8:16])-[#6:13](-[#6:14]=[#8])=[#6:12]-[#6:34]=[#6:11]-[#6:10]-2)-[#6@@:5](\[#6:6](=[#8:8])-[#8:7])-[#6:4]-[#6:3]-[#6:2]-1
  evidence: Heterologous expression, Knock-out studies, Site-directed mutagenesis; doi:10.1111/j.1365-2958.2004.04090.x
Reaction 3: hydroxylation. Di-hydroxylation of 12-C-bound primary amine of pre-borrelidin
  C[C@@H]1C[C@H](C)C[C@H](C)[C@@H](O)CC(=O)O[C@@H](C2CCC[C@@H]2C(=O)O)CC=CC=C(CN)[C@H](O)[C@@H](C)C1 => C[C@@H]1C[C@H](C)C[C@H](C)[C@@H](O)CC(=O)O[C@@H](C2CCC[C@@H]2C(=O)O)CC=CC=C(CN(O)O)[C@H](O)[C@@H](C)C1 [intermediate]
  reaction SMARTS: [#6:1]1(/[#6@@:9]2-[#8:33]-[#6:31](=[#8:32])-[#6:30]-[#6@:28](/[#8:29])-[#6@@:26](\[#6:27])-[#6:25]-[#6@@:23](\[#6:24])-[#6:22]-[#6@@:20](\[#6:21])-[#6:19]-[#6@:17](/[#6:18])-[#6@@:15](/[#8:16])-[#6:13](-[#6:14]-[#7])=[#6:12]-[#6:34]=[#6:11]-[#6:10]-2)-[#6@@:5](\[#6:6](=[#8:8])-[#8:7])-[#6:4]-[#6:3]-[#6:2]-1>>[#6:1]1(/[#6@@:9]2-[#8:33]-[#6:31](=[#8:32])-[#6:30]-[#6@:28](/[#8:29])-[#6@@:26](\[#6:27])-[#6:25]-[#6@@:23](\[#6:24])-[#6:22]-[#6@@:20](\[#6:21])-[#6:19]-[#6@:17](/[#6:18])-[#6@@:15](/[#8:16])-[#6:13](-[#6:14]-[#7](-[#8])-[#8])=[#6:12]-[#6:34]=[#6:11]-[#6:10]-2)-[#6@@:5](\[#6:6](=[#8:8])-[#8:7])-[#6:4]-[#6:3]-[#6:2]-1
  evidence: Heterologous expression, Knock-out studies, Site-directed mutagenesis; doi:10.1111/j.1365-2958.2004.04090.x
Reaction 4: dehydration. Aldoxime-formation via dehydation of N,N-dihydroxylamine
  C[C@@H]1C[C@H](C)C[C@H](C)[C@@H](O)CC(=O)O[C@@H](C2CCC[C@@H]2C(=O)O)CC=CC=C(CN(O)O)[C@H](O)[C@@H](C)C1 => C[C@@H]1C[C@H](C)C[C@H](C)[C@@H](O)CC(=O)O[C@@H](C2CCC[C@@H]2C(=O)O)CC=CC=C(C=NO)[C@H](O)[C@@H](C)C1 [intermediate]
  reaction SMARTS: [#6:1]1(/[#6@@:9]2-[#8:33]-[#6:31](=[#8:32])-[#6:30]-[#6@:28](/[#8:29])-[#6@@:26](\[#6:27])-[#6:25]-[#6@@:23](\[#6:24])-[#6:22]-[#6@@:20](\[#6:21])-[#6:19]-[#6@:17](/[#6:18])-[#6@@:15](/[#8:16])-[#6:13](-[#6:14]-[#7](-[#8])-[#8])=[#6:12]-[#6:34]=[#6:11]-[#6:10]-2)-[#6@@:5](\[#6:6](=[#8:8])-[#8:7])-[#6:4]-[#6:3]-[#6:2]-1>>[#6:1]1(/[#6@@:9]2-[#8:33]-[#6:31](=[#8:32])-[#6:30]-[#6@:28](/[#8:29])-[#6@@:26](\[#6:27])-[#6:25]-[#6@@:23](\[#6:24])-[#6:22]-[#6@@:20](\[#6:21])-[#6:19]-[#6@:17](/[#6:18])-[#6@@:15](/[#8:16])-[#6:13](-[#6:14]=[#7]-[#8])=[#6:12]-[#6:34]=[#6:11]-[#6:10]-2)-[#6@@:5](\[#6:6](=[#8:8])-[#8:7])-[#6:4]-[#6:3]-[#6:2]-1
  evidence: Heterologous expression, Knock-out studies, Site-directed mutagenesis; doi:10.1111/j.1365-2958.2004.04090.x
Reaction 5: dehydration. Nitrile-formation via dehydation aldoxime
  C[C@@H]1C[C@H](C)C[C@H](C)[C@@H](O)CC(=O)O[C@@H](C2CCC[C@@H]2C(=O)O)CC=CC=C(C=NO)[C@H](O)[C@@H](C)C1 => C[C@@H]1C[C@H](C)C[C@H](C)[C@@H](O)CC(=O)O[C@@H](C2CCC[C@@H]2C(=O)O)CC=CC=C(C#N)[C@H](O)[C@@H](C)C1
  reaction SMARTS: [#6:1]1(/[#6@@:9]2-[#8:33]-[#6:31](=[#8:32])-[#6:30]-[#6@:28](/[#8:29])-[#6@@:26](\[#6:27])-[#6:25]-[#6@@:23](\[#6:24])-[#6:22]-[#6@@:20](\[#6:21])-[#6:19]-[#6@:17](/[#6:18])-[#6@@:15](/[#8:16])-[#6:13](-[#6:14]=[#7]-[#8])=[#6:12]-[#6:34]=[#6:11]-[#6:10]-2)-[#6@@:5](\[#6:6](=[#8:8])-[#8:7])-[#6:4]-[#6:3]-[#6:2]-1>>[#6:1]1(/[#6@@:9]2-[#8:33]-[#6:31](=[#8:32])-[#6:30]-[#6@:28](/[#8:29])-[#6@@:26](\[#6:27])-[#6:25]-[#6@@:23](\[#6:24])-[#6:22]-[#6@@:20](\[#6:21])-[#6:19]-[#6@:17](/[#6:18])-[#6@@:15](/[#8:16])-[#6:13](-[#6:14]#[#7])=[#6:12]-[#6:34]=[#6:11]-[#6:10]-2)-[#6@@:5](\[#6:6](=[#8:8])-[#8:7])-[#6:4]-[#6:3]-[#6:2]-1
  evidence: Heterologous expression, Knock-out studies, Site-directed mutagenesis; doi:10.1111/j.1365-2958.2004.04090.x

References: doi:10.1111/j.1365-2958.2004.04090.x